phosphoserine phosphatase
KEGG ortholog K01079
Symbol: serB, PSPH
EC: 3.1.3.3

Reactions catalysed
O-Phospho-L-serine + H2O <=> L-Serine + Orthophosphate (R00582)

Pathways
Glycine, serine and threonine metabolism (map00260)
Methane metabolism (map00680)
Metabolic pathways (map01100)
Biosynthesis of secondary metabolites (map01110)
Microbial metabolism in diverse environments (map01120)
Carbon metabolism (map01200)
Biosynthesis of amino acids (map01230)

Modules
Serine biosynthesis, glycerate-3P => serine (M00020)

Diseases
Phosphoserine phosphatase deficiency (H02116)

Functional classification
KEGG Orthology (KO) > Brite Hierarchies > Protein families: metabolism > Protein phosphatases and associated proteins
Enzymes > 3. Hydrolases > 3.1  Acting on ester bonds > 3.1.3  Phosphoric-monoester hydrolases > 3.1.3.3  phosphoserine phosphatase
Protein phosphatases and associated proteins > HAD phosphatases > Other HAD phosphatases

Genes in model organisms
Homo sapiens (human): PSPH
Mus musculus (house mouse): Psph
Drosophila melanogaster (fruit fly): aay
Caenorhabditis elegans (nematode): Y62E10A.13
Saccharomyces cerevisiae (budding yeast): SER2
Arabidopsis thaliana (thale cress): PSP
Escherichia coli K-12 MG1655: serB
Rattus norvegicus (rat): Psph
Danio rerio (zebrafish): psph
Schizosaccharomyces pombe (fission yeast): ser2
Oryza sativa japonica (Japanese rice): 4350964, 4352281
Mycobacterium tuberculosis H37Rv: serB2
Pseudomonas aeruginosa PAO1: PA4960

Cross-references
COG: COG0560
GO: 0036424

References
Collet JF et al. Human L-3-phosphoserine phosphatase: sequence, expression and evidence for a phosphoenzyme intermediate. FEBS Lett 408:281-4 (1997) PMID:9188776
Neuwald AF and Stauffer GV. DNA sequence and characterization of the Escherichia coli serB gene. Nucleic Acids Res 13:7025-39 (1985) PMID:2997734
